Organism: Mus musculus

Receptors in cell-cell communication lists:
- Kcnj6 (G protein-activated inward rectifier potassium channel 2): listed by CellTalkDB; PMID 27074662

Ligand: Gng5
Protein name: Guanine nucleotide-binding protein G(I)/G(S)/G(O) subunit gamma-5